Target: STK32A
Organism: Homo sapiens
Identifier: Q8WU08
Protein name: Serine/threonine-protein kinase 32A

Regulation collected from pathway and interaction resources:
- Binding partners, no direction known: CDC37 [HINT, HuRI; PMID 32707033]

Intercellular roles and location: intracellular, plasma membrane, receptor